TIMD4 (Homo sapiens): relations recorded in Comparative Toxicogenomics Database
Gene-to-gene relations here were derived automatically, often by joining two papers through a shared chemical. They need not mean that one gene acts on the other.

TIMD4 is affected by CGP 52608 [PMID 28238834]; N(alpha)-methyl-L-tryptophan [PMID 31054353]; aflatoxin B1 [PMID 30157460]; benzo[a]pyrene [PMID 30157460]; benzo[e]pyrene [PMID 30157460]; cisplatin [PMID 27392435]; copper(II) sulfate [PMID 19549813]; hydrogen peroxide [PMID 20044591]; methapyrilene [PMID 30157460]; valproic acid [PMID 29154799].
TIMD4 is in a complex with RORA.